Possible Homo sapiens genes, matched automatically to the figure's text: TSLP, IL25, IL33

Caption: Type 2 immune response via ILC2s in asthma patients. Allergens with protease activity, fungi, and viruses promote the production of IL-25, IL-33, and thymic stromal lymphopoietin (TSLP) by airway epithelial cells. These cytokines activate ILC2s, and activated ILC2s produce IL-5, IL-9, IL-13, and amphiregulin. IL-5 and IL-13 have the same effect as that of the Th2 cell pathway. IL-9 prolongs ILC2 survival by autocrine actions. Amphiregulin is involved in tissue repair.
Paper: Group 2 Innate Lymphoid Cells and the House Dust Mite-Induced Asthma Mouse Model. Yuichiro Yasuda, et al. Cells. 2020 May;9(5):1178. PMC7290734, F2
Pathway figure: Type 2 immune response via ILC2s in asthma patients
